A biochemical reaction

[Equation]
all-trans-Pentaprenyl diphosphate + H2O <=> Sesterfisherol + Diphosphate

[Compounds]
H2O (C00001, H2O)
Diphosphate (C00013, H4P2O7)
all-trans-Pentaprenyl diphosphate (C04217, C25H44O7P2)
Sesterfisherol (C21701, C25H42O)

This reaction is all-trans-pentaprenyl-diphosphate diphosphate-lyase (cyclizing, sesterfisherol-forming).
KEGG reaction R11841

[Enzymes]
sesterfisherol synthase (EC 4.2.3.176)

[Cross-references]
RHEA: 54071
